Organism: Arabidopsis thaliana

Ligands in cell-cell communication lists:
- ANN5 (Annexin D5): listed by PlantPhoneDB; from orthologs
- ARF2-A (ADP-ribosylation factor 2-A): listed by PlantPhoneDB; from orthologs
- ARFA1D: listed by PlantPhoneDB; from orthologs
- AT1G13230: listed by PlantPhoneDB; from orthologs
- AT1G23410: listed by PlantPhoneDB; from orthologs
- AT2G36170: listed by PlantPhoneDB; from orthologs
- AT5G10760: listed by PlantPhoneDB; from STRING
- ATGSTF13: listed by PlantPhoneDB; from orthologs
- BGL2: listed by PlantPhoneDB; from STRING
- DRT100 (DNA damage-repair/toleration protein DRT100): listed by PlantPhoneDB; from orthologs
- FLR1 (Leucine-rich repeat protein FLOR 1): listed by PlantPhoneDB; from orthologs
- GP ALPHA 1: listed by PlantPhoneDB; from orthologs
- GRP-3: listed by PlantPhoneDB; from STRING; from IntAct; from BIOGRID; from interactome2.0
- GRP3S (Glycine-rich protein 3 short isoform): listed by PlantPhoneDB; from IntAct
- GSTF10 (Glutathione S-transferase F10): listed by PlantPhoneDB; from orthologs
- GSTF11 (Glutathione S-transferase F11): listed by PlantPhoneDB; from orthologs
- GSTF12 (Glutathione S-transferase F12): listed by PlantPhoneDB; from orthologs
- GSTF14 (Glutathione S-transferase F14): listed by PlantPhoneDB; from orthologs
- GSTF2 (Glutathione S-transferase F2): listed by PlantPhoneDB; from orthologs
- GSTF3 (Glutathione S-transferase F3): listed by PlantPhoneDB; from orthologs
- GSTF4 (Glutathione S-transferase F4): listed by PlantPhoneDB; from orthologs
- GSTF5 (Glutathione S-transferase F5): listed by PlantPhoneDB; from orthologs
- GSTF6 (Glutathione S-transferase F6): listed by PlantPhoneDB; from orthologs
- GSTF7 (Glutathione S-transferase F7): listed by PlantPhoneDB; from orthologs
- GSTF8 (Glutathione S-transferase F8, chloroplastic): listed by PlantPhoneDB; from orthologs
- GSTF9 (Glutathione S-transferase F9): listed by PlantPhoneDB; from orthologs
- HSP81-2: listed by PlantPhoneDB; from orthologs
- HSP81-3: listed by PlantPhoneDB; from orthologs
- HSP90.1: listed by PlantPhoneDB; from orthologs
- Hsp81.4: listed by PlantPhoneDB; from orthologs
- PGIP1 (Polygalacturonase inhibitor 1): listed by PlantPhoneDB; from orthologs
- PGIP2 (Polygalacturonase inhibitor 2): listed by PlantPhoneDB; from orthologs
- PR5: listed by PlantPhoneDB; from STRING
- RLP16 (Putative receptor-like protein 16): listed by PlantPhoneDB; from orthologs
- RLP2 (Receptor-like protein 2): listed by PlantPhoneDB; from orthologs
- RLP29 (Receptor like protein 29): listed by PlantPhoneDB; from orthologs
- RLP3 (Receptor-like protein 3): listed by PlantPhoneDB; from orthologs
- RLP36 (Receptor-like protein 36): listed by PlantPhoneDB; from orthologs
- RLP43 (Receptor-like protein 43): listed by PlantPhoneDB; from orthologs
- SHD: listed by PlantPhoneDB; from orthologs
- TMM (Protein TOO MANY MOUTHS): listed by PlantPhoneDB; from orthologs
- UBQ1: listed by PlantPhoneDB; from orthologs
- UBQ10 (Polyubiquitin 10): listed by PlantPhoneDB; from orthologs
- UBQ11 (Polyubiquitin 11): listed by PlantPhoneDB; from orthologs
- UBQ14 (Polyubiquitin 14): listed by PlantPhoneDB; from orthologs
- UBQ3 (Polyubiquitin 3): listed by PlantPhoneDB; from orthologs
- UBQ5: listed by PlantPhoneDB; from orthologs
- UBQ6: listed by PlantPhoneDB; from orthologs
- UBQ9 (Polyubiquitin 9): listed by PlantPhoneDB; from orthologs

Receptor: WAK1
Protein name: Wall-associated receptor kinase 1